sakuranetin
Homo sapiens, Comparative Toxicogenomics Database, MeSH C099724

Sakuranetin results in decreased activity of protein:
- CYP19A1 (PMID 38403145)
